Crosstalk between articular cartilage, synovium, and OA synovial fluid cells
Osteoarthritic Synovial Fluid Modulates Cell Phenotype and Metabolic Behavior In Vitro . Eduardo Branco de Sousa, et al. Stem Cells Int. 2019;2019:8169172. PMC6350599, F7

Crosstalk between articular cartilage, synovium, and OA synovial fluid cells. Articular chondrocytes altered metabolism, shifting from the anaerobic to the glycolytic pathway, and other alternative sources of energy production, leading to a raise in glycerol and glucose concentration in the synovial fluid OA SF. Besides, synovium inflammation increases TGF-β and IL-4 production and reduces BMP-4 expression. These alterations are interpreted by the SFC as stimuli to keep proliferation and not to differentiate. So, synovial fluid cells keep proliferating, instead of repairing articular lesions.

Text mining of the figure suggests these Homo sapiens genes: THY1, BMP4, NT5E
